Gene set: MONOSACCHARIDE_TRANSPORTER-LIKE_GENE_FAMILY_MONOSACCHARIDE_(HEXOSES_/_PENTOSES)-H+_SYMPORTER_FAMILY_(PLASMA_MEMBRANE)
Species: Arabidopsis thaliana
Database: PlantGSEA
Description: Monosaccharide transporter-like gene family ,Monosaccharide (hexoses / pentoses)-H+ symporter family (plasma membrane)
Collection: other

Genes (14):
- AT1G34580 (Major facilitator superfamily protein)
- AT3G19940 (Major facilitator superfamily protein)
- AT5G26250 (Major facilitator superfamily protein)
- AT5G61520 (Major facilitator superfamily protein)
- MSS1 (Major facilitator superfamily protein)
- STP1 (sugar transporter 1)
- STP11 (sugar transporter 11)
- STP12 (sugar transporter protein 12)
- STP14 (sugar transporter 14)
- STP2 (sugar transporter 2)
- STP4 (sugar transporter 4)
- STP6 (sugar transporter 6)
- STP7 (sugar transporter protein 7)
- STP9 (sugar transporter 9)
